L-leucine biosynthesis in Bacteroides thetaiotaomicron (strain ATCC 29148 / DSM 2079 / JCM 5827 / CCUG 10774 / NCTC 10582 / VPI-5482 / E50)

Class: Amino-acid biosynthesis

Sub-pathway: L-leucine from 3-methyl-2-oxobutanoate
Step 2 of 4: 3-isopropylmalate dehydratase large subunit, gene leuC (BT_1860), UniProt Q8A6L7, EC 4.2.1.33
  (2R,3S)-3-isopropylmalate = (2S)-2-isopropylmalate [RHEA:32287]
  Cofactors: [4Fe-4S] cluster
  Function: Catalyzes the isomerization between 2-isopropylmalate and 3-isopropylmalate, via the formation of 2-isopropylmaleate.
  Evidence for the pathway: by sequence model
Step 3 of 4: 3-isopropylmalate dehydrogenase, gene leuB (BT_1857), UniProt Q8A6M0, EC 1.1.1.85
  (2R,3S)-3-isopropylmalate + NAD(+) = 4-methyl-2-oxopentanoate + CO2 + NADH [RHEA:32271]
  Cofactors: Mg(2+), Mn(2+)
  Location: Cytoplasm
  Evidence for the pathway: by sequence model
